3-hydroxyadipyl-CoA dehydrogenase (NAD+) (Fatty acid oxidation complex subunit alpha, fadB, UniProt A6V382)

Organism: Pseudomonas paraeruginosa PA7
EC: 4.2.1.17; 5.1.2.3; 5.3.3.8; 1.1.1.35

Function
Involved in the aerobic and anaerobic degradation of long-chain fatty acids via beta-oxidation cycle. Catalyzes the formation of 3-oxoacyl-CoA from enoyl-CoA via L-3-hydroxyacyl-CoA. It can also use D-3-hydroxyacyl-CoA and cis-3-enoyl-CoA as substrate.